Drug: Rovelizumab (USAN/INN)
KEGG drug D08993

Properties
  Type: Monoclonal antibody, bispecific antibody

Efficacy
  Anti-ischemic, Immunosuppressant, Anti-CD11/CD18 antibody

Targets
  ITGAL (CD11A)
  ITGAM (CD11B)
  ITGB2 (CD18)

Classification
  Target-based classification of drugs > Cell surface molecules and ligands > Cell adhesion molecules: other families > Integrins > ITGAL (CD11A)
  Target-based classification of drugs > Cell surface molecules and ligands > Cell adhesion molecules: other families > Integrins > ITGAM (CD11B)
  Target-based classification of drugs > Cell surface molecules and ligands > Cell adhesion molecules: other families > Integrins > ITGB2 (CD18)

Cross-references
  CAS: 197099-66-4
  PubChem: 96025676
